Causal activity model. Organism: Danio rerio.

1. activity of sinhcaf [PMID 35532311]
   is causally upstream of or within germ cell development [PMID 35532311]

2. activity of kif26ab [PMID 35532311]
   is causally upstream of or within germ cell development [PMID 35532311]
Other statements:
- germ cell development
- molecular_function
- sinhcaf

Gene products: kif26ab, sinhcaf

Model: Germ cell development enabled by sinhcaf and kif26ab Drer